Reaction: H2O + Cefmetazole <-> Substituted beta-amino acid (SABIO-RK)

Stenotrophomonas maltophilia: beta-lactamase (EC 3.5.2.6).
  H2O + Cefmetazole => Substituted beta-amino acid; rate law Michaelis-Menten; recombinant; pH 7, 25 °C; Km(Cefmetazole) 4.1e-06 ± 2e-07 M, kcat/Km(Cefmetazole) 1.1e+06 M^-1 s^-1, kcat 4.7 ± 0.1 s^-1, concentration(Cefmetazole) 4.1e-07 to 4.1e-05 M